Organism: Mus musculus

Receptors in cell-cell communication lists:
Itgal (Integrin alpha-L): listed by Cain 2020, CellChatDB v2, CellTalkDB, ConnectomeDB2025, Ding 2016, NicheNet v1, OmniPath ligrecextra, Skelly 2018; ICAM signalling; cell-cell contact; inferred from the human pair; stimulation; PMID 23602662, 12112684, 7779165, 11353828, 15728350, 22956999, 16595626, 16189514, 12526797, 11786177, 29997244, 14507735, 12208882, 11279101, 16354667
Il2ra (Interleukin-2 receptor subunit alpha): listed by Baccin 2020, Cain 2020, ConnectomeDB2025, LIANA mouse consensus, NicheNet v1, OmniPath ligrecextra, Skelly 2018; inferred from the human pair; predicted; membrane ligand; curators' verdict: incorrect; PMID 1976256
Egfr (Epidermal growth factor receptor): listed by Baccin 2020, Cain 2020, LIANA mouse consensus, NicheNet v1, OmniPath ligrecextra, Skelly 2018; predicted; stimulation; membrane ligand; curators' verdict: incorrect; PMID 16799092, 17145710
Itgam (Integrin alpha-M): listed by Cain 2020, CellTalkDB, ConnectomeDB2025, Ding 2016, NicheNet v1, Skelly 2018; inferred from the human pair; predicted; PMID 17803991, 1680920, 16751412, 11073102, 9488691
Itgb2 (Integrin beta-2): listed by Cain 2020, CellTalkDB, ConnectomeDB2025, Ding 2016, NicheNet v1, Skelly 2018; inferred from the human pair; PMID 1680920, 7645561, 29507098, 24259506, 11353828, 14507735, 15728350, 16252253, 22996336, 9780171
Il2rg (Cytokine receptor common subunit gamma): listed by Baccin 2020, Cain 2020, LIANA mouse consensus, NicheNet v1, OmniPath ligrecextra; predicted; membrane ligand; curators' verdict: incorrect; PMID 1976256, 16189514
Spn (Leukosialin): listed by CellChatDB v2, CellTalkDB, ConnectomeDB2025, LIANA mouse consensus, NicheNet v1; ICAM signalling; cell-cell contact; inferred from the human pair; predicted; PMID 1683685
Cav1 (Caveolin-1): listed by Cain 2020, LIANA mouse consensus, OmniPath ligrecextra, Skelly 2018; PMID 32196115
Itgax (Integrin alpha-X): listed by Cain 2020, ConnectomeDB2025, NicheNet v1, OmniPath ligrecextra; inferred from the human pair; stimulation; PMID 16252253, 4062888, 7679388
Itgal+Itgb2: listed by Baccin 2020, CellChatDB v2, LIANA mouse consensus; ICAM signalling; cell-cell contact; KEGG: mmu04514; membrane ligand; curators' verdict: correct; PMID 16988024
Itgam+Itgb2: listed by CellChatDB v2, LIANA mouse consensus; ICAM signalling; cell-cell contact; KEGG: mmu04514
Itgax+Itgb2: listed by CellChatDB v2, LIANA mouse consensus; ICAM signalling; cell-cell contact; PMID 16252253
Ahr (Aryl hydrocarbon receptor): listed by CellTalkDB; PMID 11448147
Cd209b (CD209 antigen-like protein B): listed by Baccin 2020; membrane ligand; curators' verdict: not expressed; PMID 11257134
Csf2rb (Cytokine receptor common subunit beta): listed by NicheNet v1; predicted
D3YYP8: listed by OmniPath ligrecextra; stimulation; PMID 20187292, 16189514, 4062888, 11279101, 7642561, 14507735, 12208882, 10352278, 16354667, 11353828
E9Q604: listed by OmniPath ligrecextra; PMID 11073102, 9488691
Eda2r (Tumor necrosis factor receptor superfamily member 27): listed by NicheNet v1; predicted
Itgad+Itgb2: listed by Baccin 2020; membrane ligand; curators' verdict: correct; PMID 16988024
Itgal+Itgb2l: listed by CellChatDB v2; ICAM signalling; cell-cell contact; KEGG: mmu04514
Itgam+Itgb2l: listed by CellChatDB v2; ICAM signalling; cell-cell contact; KEGG: mmu04514
Itgav (Integrin alpha-V): listed by CellTalkDB; PMID 9679155
Muc1 (Mucin-1): listed by CellTalkDB; PMID 22866263
Q3U1U4: listed by OmniPath ligrecextra; PMID 11073102, 9488691

Ligand: Icam1
Protein name: Intercellular adhesion molecule 1